MNXR102247: 3-oxoadipate enol-lactone hydrolase

Reaction: H(+) (MNXM1) + 3-oxoadipate (MNXM716) = (4,5-dihydro-5-oxofuran-2-yl)-acetate (MNXM829) + H2O (WATER)
Mass and charge balanced.
Compounds:
- H(+) (MNXM1; mnx:PROTON), H, charge 1, SMILES [H+]
- 3-oxoadipate (MNXM716; chebi:15775), C6H6O5, charge -2, SMILES O=C([O-])CCC(=O)CC(=O)[O-]
- (4,5-dihydro-5-oxofuran-2-yl)-acetate (MNXM829; chebi:58425), C6H5O4, charge -1, SMILES O=C([O-])CC1=CCC(=O)O1
- H2O (WATER; mnx:WATER), H2O, charge 0, SMILES [H]O[H]
EC numbers: 3.1.1.24 (3-oxoadipate enol-lactonase)

The same reaction in each source database:
- BiGG OXOAEL (3-oxoadipate enol-lactone hydrolase): H+ + 3-Oxoadipate = H2O H2O + 5-Oxo-4,5-dihydrofuran-2-acetate
- KEGG R02991 (4-carboxymethylbut-3-en-4-olide enol-lactonohydrolase): 2-Oxo-2,3-dihydrofuran-5-acetate + H2O <=> 3-Oxoadipate
- MetaCyc 3-OXOADIPATE-ENOL-LACTONASE-RXN: H2O + (4,5-dihydro-5-oxofuran-2-yl)-acetate => H+ + 3-oxoadipate
- Rhea 10184: (4,5-dihydro-5-oxofuran-2-yl)-acetate + H2O = 3-oxoadipate + H(+)
- ModelSEED rxn02144 (4-carboxymethylbut-3-en-4-olide enol-lactonohydrolase; 3-ketoadipate enol-lactonase; 3-oxoadipate enol-lactonase; 3-oxoadipate enol-lactone hydrolase; 3-oxoadipic enol-lactone hydrolase; 4-Carboxymethylbut-3-en-4-olide enol-lactonohydrolase; R02991; beta-ketoadipate enol-lactone hydrolase; beta-ketoadipic enol-lactone hydrolase; carboxymethylbutenolide lactonase): H2O + 3-oxoadipate-enol-lactone = H+ + 3-Oxoadipate
